Reaction: NADP+ + Palmitoyl-CoA <-> H+ + NADPH + trans-Hexadec-2-enoyl-CoA (SABIO-RK)

Homo sapiens: enoyl-[acyl-carrier-protein] reductase (NADPH) (EC 1.3.1.104), MECR (Q9BV79). Source: Structural enzymological studies of 2-enoyl thioester reductase of the human mitochondrial FAS II pathway: new insights into its substrate recognition properties (PMID 18479707).
  - NADPH + trans-Hexadec-2-enoyl-CoA + H+ => Palmitoyl-CoA + NADP+; rate law Michaelis-Menten; recombinant; pH 7.5, 22 °C; concentration(trans-Hexadec-2-enoyl-CoA) 1.25e-06 to 0.0002 M, kcat/Km(trans-Hexadec-2-enoyl-CoA) 3e+05 M^-1 s^-1, kcat 2 ± 0.19 s^-1, concentration(NADPH) 0.000125 M, concentration(unknown compound) 0.00027 mg/ml, Km(trans-Hexadec-2-enoyl-CoA) 6.6e-06 ± 1.6e-06 M
  - trans-Hexadec-2-enoyl-CoA + NADPH + H+ => Palmitoyl-CoA + NADP+
  - trans-Hexadec-2-enoyl-CoA + H+ + NADPH => NADP+ + Palmitoyl-CoA
  - H+ + NADPH + trans-Hexadec-2-enoyl-CoA => Palmitoyl-CoA + NADP+
Rattus norvegicus: trans-2-enoyl-CoA reductase (NADPH) (EC 1.3.1.38). Source: Biochemical properties of short- and long-chain rat liver microsomal trans-2-enoyl coenzyme A reductase (PMID 6416174).
  - trans-Hexadec-2-enoyl-CoA + NADPH + H+ => Palmitoyl-CoA + NADP+; tissue liver; activated by Bovine serum albumin; rate law Michaelis-Menten; pH 7.4, 37 °C; concentration(NADPH) 0 to 0.0005 M, Km(NADPH) 5.7e-05 M, concentration(Bovine serum albumin) 4e-05 M, concentration(trans-Hexadec-2-enoyl-CoA) 4e-05 M
  - trans-Hexadec-2-enoyl-CoA + NADPH + H+ => NADP+ + Palmitoyl-CoA; tissue liver; activated by Bovine serum albumin; rate law Michaelis-Menten; pH 7.4, 37 °C; concentration(Bovine serum albumin) 4e-05 M, concentration(NADPH) 0.0005 M, Km(trans-Hexadec-2-enoyl-CoA) 1.9e-05 M, concentration(trans-Hexadec-2-enoyl-CoA) 0 to 5e-05 M, Vmax 9.167e-07 mol s^-1 g^-1
  - NADPH + H+ + trans-Hexadec-2-enoyl-CoA => NADP+ + Palmitoyl-CoA; tissue liver; activated by Bovine serum albumin; rate law Competitive inhibition; pH 7.4, 22 °C; concentration(NADPH) 2.5e-05 to 5e-05 M, concentration(trans-Hexadec-2-enoyl-CoA) 1.43e-05 M, Ki(NADP+) 7e-05 M, concentration(Bovine serum albumin) 1.43e-05 M